Text mining of the figure suggests these Homo sapiens genes: COL1A1, TRMT61A, SMC2, HELLS, BOP1, ATOH7, NME6, ZNF217, CTTNBP2, MKNK1, MTF2, SM1, NELFA, COPA, PAPOLG, SYMPK, MRPL43, PRPF38A, PPIL2, CISD1, COX17, WASF2, RSRC2, KLHL27

Caption: Interaction network downstream of Atoh7. Known interactions between downstream targets of Atoh7 from the STRING database visualized with Cytoscape (genes without known interactions are not represented). Node colours represent the log2 fold‐change of gene expression in lakritz vs wild‐type eyes. Node borders are coloured by gene ontology annotation: “neural retina development” (green), “cell cycle process” (yellow), “Wnt signaling pathway” (pink), and “chromatin remodeling” (orange) [Color figure can be viewed at wileyonlinelibrary.com]
Paper: Transcriptome analysis of the zebrafish atoh7−/− Mutant, lakritz, highlights Atoh7‐dependent genetic networks with potential implications for human eye diseases. Giuseppina Covello, et al. FASEB Bioadv. 2020 Jul;2(7):434-448. PMC7354691, FIGURE 4
Pathway figure: Interaction network downstream of Atoh7
